Relations of Homo sapiens USF2 in Comparative Toxicogenomics Database, through Pathway Commons
Pathway Commons computed the links between genes from records about chemicals. Many just mean that two genes share a chemical or a treatment in the cited papers.

USF2 has its state changed by EPAS1 [PMID 23958427].
USF2 is affected by 2,3,7,8-tetrachlorodibenzodioxine [PMID 21570461, 22574217, 24058054]; Arsenic Trioxide [PMID 25436934, 26046465]; CGP 52608 [PMID 28238834]; FR900359 [PMID 37730182]; Resveratrol [PMID 23557933]; Selenium [PMID 19244175]; Vitamin E [PMID 19244175]; bisphenol A [PMID 30903817]; sunitinib [PMID 31533062]; trichostatin A [PMID 28542535]; valproic acid [PMID 19136453, 21427059, 29154799].
USF2 is in a complex with EPAS1; RORA.